Automatic matches of the figure's words to Homo sapiens gene names (unchecked): EGFR, OGT, CDH1, NHERF1, STAT3, CARM1, PRMT1, KDM6B, KDM6A, CUL2, CDK2, DNMT1, HLA-E, E2F6, CDC25A, CDK6, E2F4, CDK4, FOXM1, E2F1
Automatic matches of the figure's words to Mus musculus gene names (unchecked): ras, Egfr, Ogt, Cdh1, Nherf1, Stat3, Carm1, Prmt1, Kdm6b, Kdm6a, Cul2, Cdk2, Dnmt1, E2f6, Cdc25a, Cdk6, E2f4, Cdk4, Foxm1, E2f1

Caption: Schematic view of the molecular network and functions of human papillomavirus (HPV) E5, E6, and E7 oncoproteins in HPV-induced cancers. E5, E6, and E7 oncoproteins are responsible for the carcinogenesis and tumorigenesis of HPV-induced cancers via activating multiple signaling pathways, such as cell cycle signaling, EGFR pathway, migration, and invasion pathways, p53 pathway and some epigenetic pathway. AKT, AKT serine/threonine kinases; B-MYB, MYB proto-oncogene like 2, MYBL2; CARM1, coactivator-associated arginine methyltransferase 1; CBP, CREB binding protein; CDC25A, cell division cycle 25A; CDK2, cyclin-dependent kinase 2; CDK4, cyclin-dependent kinase 4; CDK6, cyclin-dependent kinase 6; C-Myc, avian myelocytomatosis viral oncogene homolog; Cul2, cullin 2; DeMe, demethylation; DNMT1, DNA (cytosine-5-)-methyltransferase 1; DP1, transcription factor DP-1, TFDP1; E2F1, E2F transcription factor 1; DREAM, dimerization partner, RB-like, E2F and multi-vulval class B; E2F4, E2F transcription factor 4; E2F6, E2F transcription factor 6; E6AP, E6-associated protein, ubiquitin protein ligase E3A, UBE3A; E-Cadherin, epithelial cadherin; EGFR, epidermal growth factor receptor; EMT, epithelial mesenchymal transition; ERK1/2, mitogen-activated protein kinase 1/2; ET-1, endothelin 1; ETAR, endothelin A receptor; F-actin, filamentous actin; FOXM1, forkhead box M1; HCF-1, host cell factor 1; HLA-E, HLA class I histocompatibility antigen, alpha chain E; KDM6A, lysine demethylase 6A; KDM6B, lysine demethylase 6B; LIN54, protein lin-54 homolog; Me, methylation; MuvB, MuvB complex of five proteins including LIN9, LIN37, LIN52, RBBP4 and LIN54; NHERF-1, Na+/H+ exchanger regulatory factor; NK, natural killer; O-GlcNAc, O-Linked β-N-acetylglucosamine; OGT, protein O-GlcNAc transferase; p16, p16INK4A, p14ARF, cyclin dependent kinase inhibitor 2A, CDKN2A; p21, p21WAF1/CIP1, cyclin-dependent kinase inhibitor 1A, CDKN1A; p27, p27KIP1, cyclin dependent kinase inhibitor 1B, CDKN1B; p53, tumor protein p53, TP53; p300, E1A binding protein p300; P-Cadherin, placental cadherin; PI3K, phosphoinositide 3-kinase; pRb, phosphorylated retinoblastoma transcriptional corepressor 1; PRMT1, protein arginine N-methyltransferase 1; Raf, Raf proto-oncogene, serine/threonine kinase; Ras, RAS proto-oncogene, GTPase; STAT3, signal transducers and activators of transcription 3; Ub, ubiquitination.
Paper: Immunodiagnosis and Immunotherapeutics Based on Human Papillomavirus for HPV-Induced Cancers. Zhen Dong, et al. Front Immunol. 2020;11:586796. PMC7820759, F4
Pathway figure: Schematic view of the molecular network and functions of human papillomavirus (HPV) E5, E6, and E7 oncoproteins in HPV-induced cancers
